ribosome biogenesis protein ALB1
KEGG ortholog K14814
Symbol: ALB1

Genes in model organisms
- Saccharomyces cerevisiae (budding yeast): ALB1
